Organism: Homo sapiens
Source: CollecTRI2
Regulator class: candidate transcription cofactor
Content: signed links from curated resources and from text mining of abstracts (ExTRI2); counts in brackets are statements of an increase or a decrease

Activated targets (36):
- BRCA2 (BRCA2 DNA repair associated): ExTRI2; PMID 23585894
- CCNE2 (cyclin E2): ExTRI2; PMID 37417427
- MYC (MYC proto-oncogene, bHLH transcription factor): ExTRI2; PMID 37417427, 8051112
- BRIP1 (BRCA1 interacting DNA helicase 1): ExTRI2; PMID 23585894
- ZEB2 (zinc finger E-box binding homeobox 2): ExTRI2; PMID 30824187
- SNAI1 (snail family transcriptional repressor 1): ExTRI2; PMID 36471363
- DDR1 (discoidin domain receptor tyrosine kinase 1): ExTRI2 (2 up, 0 down); PMID 37528369
- HIF1A (hypoxia inducible factor 1 subunit alpha): ExTRI2 (3 up, 0 down); PMID 35848884
- RAD51 (RAD51 recombinase): ExTRI2; PMID 23585894
- DDR2 (discoidin domain receptor tyrosine kinase 2): ExTRI2 (2 up, 0 down); PMID 36471363
- RASSF8 (Ras association domain family member 8): ExTRI2; PMID 35839610
- MIR30D (microRNA 30d): ExTRI2; PMID 29846695
- CSF2 (colony stimulating factor 2): ExTRI2 (2 up, 0 down); PMID 16273101, 14662883
- CYP24A1 (cytochrome P450 family 24 subfamily A member 1): ExTRI2 (2 up, 0 down); PMID 27672039
- TYMS (thymidylate synthetase): ExTRI2; PMID 8060136
- SYT7 (synaptotagmin 7): ExTRI2; PMID 36495510
- IQGAP3 (IQ motif containing GTPase activating protein 3): ExTRI2 (2 up, 0 down); PMID 35355828
- AKT1 (AKT serine/threonine kinase 1): ExTRI2; PMID 22907752
- XIAP (X-linked inhibitor of apoptosis): ExTRI2; PMID 18363099
- GLI2 (GLI family zinc finger 2): ExTRI2 (2 up, 0 down); PMID 37417427
- MAPT (microtubule associated protein tau): ExTRI2; PMID 34965173
- ZEB1 (zinc finger E-box binding homeobox 1): ExTRI2 (2 up, 0 down); PMID 35963855, 30824187
- IGF2 (insulin like growth factor 2): ExTRI2; PMID 38036690
- CCNE1 (cyclin E1): ExTRI2; PMID 37417427
- RPS6KB1 (ribosomal protein S6 kinase B1): ExTRI2; PMID 22907752
- MCL1 (MCL1 apoptosis regulator, BCL2 family member): ExTRI2; PMID 28315432
- TFAP2A (transcription factor AP-2 alpha): ExTRI2; PMID 37528369
- VDR (vitamin D receptor): ExTRI2 (3 up, 2 down); PMID 35868598, 25447737
- PLAUR (plasminogen activator, urokinase receptor): ExTRI2 (6 up, 1 down); PMID 18494499, 16010978, 19029002, 22949171
- HK3 (hexokinase 3): ExTRI2; PMID 37106446
- BRCA1 (BRCA1 DNA repair associated): ExTRI2; PMID 23585894
- MMP1 (matrix metallopeptidase 1): ExTRI2; PMID 22949171
- APP (amyloid beta precursor protein): ExTRI2 (2 up, 0 down); PMID 9649628, 25809670
- CTNNB1 (catenin beta 1): ExTRI2; PMID 36471363
- PLAU (plasminogen activator, urokinase): ExTRI2 (2 up, 0 down); PMID 22949171, 15881651
- AICDA (activation induced cytidine deaminase): ExTRI2; PMID 25902538

Repressed targets (12):
- CD40 (CD40 molecule): ExTRI2; PMID 23831410
- CD80 (CD80 molecule): ExTRI2; PMID 23831410
- EBF1 (EBF transcription factor 1): ExTRI2 (1 up, 1 down); PMID 36495510
- FOXM1 (forkhead box M1): ExTRI2; PMID 37759731
- HBB (hemoglobin subunit beta): ExTRI2; PMID 16010978, 3861609, 7567451
- IL6 (interleukin 6): ExTRI2; PMID 36038081
- MUSK (muscle associated receptor tyrosine kinase): ExTRI2; PMID 25354590
- NOS3 (nitric oxide synthase 3): ExTRI2; PMID 36681355
- PDCD4 (programmed cell death 4): ExTRI2; PMID 22907752
- TAF8 (TATA-box binding protein associated factor 8): ExTRI2; PMID 34271104
- TP53 (tumor protein p53): ExTRI2 (0 up, 2 down); PMID 18296503, 28264987, 26051007, 28315432
- TP53INP2 (tumor protein p53 inducible nuclear protein 2): ExTRI2; PMID 36264173

Targets with no sign in the literature, given a positive sign by the database's default rules (31):
- AK4 (adenylate kinase 4): ExTRI2; PMID 32549791
- ANXA7 (annexin A7): ExTRI2; PMID 20190808
- APAF1 (apoptotic peptidase activating factor 1): ExTRI2; PMID 28315432
- CASP2 (caspase 2): ExTRI2; PMID 28315432
- CASP8 (caspase 8): ExTRI2; PMID 28315432
- CASP9 (caspase 9): ExTRI2; PMID 28315432
- CFLAR (CASP8 and FADD like apoptosis regulator): ExTRI2; PMID 28315432
- CFTR (CF transmembrane conductance regulator): ExTRI2; PMID 19910374
- DFFA (DNA fragmentation factor subunit alpha): ExTRI2; PMID 28315432
- DLGAP5 (DLG associated protein 5): ExTRI2; PMID 36175801
- EGFR (epidermal growth factor receptor): ExTRI2; PMID 38114778
- FAS (Fas cell surface death receptor): ExTRI2; PMID 28315432
- GPM6A (glycoprotein M6A): ExTRI2; PMID 36536402
- HMGA2 (high mobility group AT-hook 2): ExTRI2; PMID 11802722
- HNRNPA1 (heterogeneous nuclear ribonucleoprotein A1): ExTRI2; PMID 3032834
- IGF1R (insulin like growth factor 1 receptor): ExTRI2; PMID 18452152
- LAMC1 (laminin subunit gamma 1): ExTRI2; PMID 36411963
- MBP (myelin basic protein): ExTRI2; PMID 21684615
- MIR17HG (miR-17-92a-1 cluster host gene): ExTRI2; PMID 35417090
- MKNK2 (MAPK interacting serine/threonine kinase 2): ExTRI2; PMID 36418856
- MTR (5-methyltetrahydrofolate-homocysteine methyltransferase): ExTRI2; PMID 37857158
- NOTCH1 (notch receptor 1): ExTRI2; PMID 37416763
- PER2 (period circadian regulator 2): ExTRI2; PMID 25846207
- PKM (pyruvate kinase M1/2): ExTRI2; PMID 24471565
- PRMT1 (protein arginine methyltransferase 1): ExTRI2; PMID 30354839
- RELA (RELA proto-oncogene, NF-kB subunit): ExTRI2; PMID 23831410
- RHOA (ras homolog family member A): ExTRI2; PMID 35277915
- RIGI (RNA sensor RIG-I): ExTRI2; PMID 35395767
- SOD2 (superoxide dismutase 2): ExTRI2; PMID 32964246
- TRAF3 (TNF receptor associated factor 3): ExTRI2; PMID 28031331
- YAP1 (Yes1 associated transcriptional regulator): ExTRI2; PMID 36417487

Regulator: HNRNPC (heterogeneous nuclear ribonucleoprotein C)
